Organism: Homo sapiens
Category: Drug Action

Compounds and other labels in the diagram
Reserpine

Pathway: Reserpine Drug Metabolism Action Pathway (PW144337)